EC 6.3.1.15: 8-demethylnovobiocic acid synthase

Reaction catalysed:
- 3-amino-4,7-dihydroxycoumarin + 3-dimethylallyl-4-hydroxybenzoate + ATP = 8-desmethylnovobiocic acid + AMP + diphosphate
Other names: 8-demethylnovobiocic acid synthetase; novobiocin ligase
Comments:
- The enzyme is involved in the biosynthesis of the aminocoumarin antibiotic novobiocin.
Class: Ligases (EC 6.-.-.-) > Forming carbon-nitrogen bonds (EC 6.3.-.-) > Acid--ammonia (or amine) ligases (amide synthases) (EC 6.3.1.-)
Rhea reactions: 3-amino-4,7-dihydroxycoumarin + 3-dimethylallyl-4-hydroxybenzoate + ATP = 8-desmethylnovobiocic acid + AMP + diphosphate (RHEA:36699)
Cofactors recorded on its proteins: Mg(2+) (1), Mn(2+) (1)
Pathways recorded on its proteins:
- Antibiotic biosynthesis; novobiocin biosynthesis (1)

Swiss-Prot proteins (1 in 1 organisms):
- Streptomyces niveus (Streptomyces spheroides): novL (Q9L9F6)
